Curated chemical-gene interactions, Comparative Toxicogenomics Database
Organism: Homo sapiens

The compound results in decreased expression of mRNA:
- CYP19A1 (PMID 24853760)

The compound results in decreased expression of protein:
- CYP19A1 (PMID 24853760)

Interactions in context:
- the compound results in decreased expression of and results in decreased phosphorylation of CREB1 protein (PMID 24853760)

Compound: trans-phytol (MeSH C494251)
